A compound

Properties:
* Formula: C19H22N2O
* Exact mass: 294.1732
* Mol weight: 294.39

Reactions:
* Cinchoninone + NADPH + H+ <=> this compound + NADP+ (R08492)

Pathways:
* Biosynthesis of various alkaloids (map00996)
* Biosynthesis of alkaloids derived from shikimate pathway (map01063)

Classification:
* Phytochemical compounds > Alkaloids > Alkaloids derived from tryptophan and anthranilic acid > Quinoline alkaloids
* Secondary metabolites in pathway maps [br08011.html] > Biosynthetic pathways and modules of secondary metabolites

The compound described above: Cinchonine
KEGG compound C06528
Also called: (9S)-Cinchonan-9-ol

Cross-references:
* CAS: 118-10-5
* PubChem: 8759
* ChEBI: 27509
* J-GLOBAL: J2.475I
